Pathway figure: Metabolomics Coupled with Pathway Analysis Provides Insights into Sarco-Osteoporosis Metabolic Alterations and Estrogen Therapeutic Effects in Mice
Paper: Metabolomics Coupled with Pathway Analysis Provides Insights into Sarco-Osteoporosis Metabolic Alterations and Estrogen Therapeutic Effects in Mice. Ziheng Wei, et al. Biomolecules. 2022 Jan;12(1):41. PMC8773875, F7

Caption: Metabolic pathways related to the differential metabolites identified in the Sham, OVX and E2 group. Phase Ⅰ: Estrogen withdrawal (Sham vs. OVX); Phase Ⅱ. Estrogen treatment period (OVX vs. E2).
